Pathway figure: Bioinformatics analysis of SARS-CoV-2 infection-associated immune injury and therapeutic prediction for COVID-19
Paper: Bioinformatics analysis of SARS-CoV-2 infection-associated immune injury and therapeutic prediction for COVID-19. Haomin Zhang, et al. 2021 Sep;1(1):20-28. PMC8447736, F5
Possible Homo sapiens genes, matched automatically to the figure's text: CD28, MLX, NMU, OXT, PMCH, POLH, POR, SI, DAO, CRH, VIP, LEPR

Caption: Cardiac, nerve-related signaling pathways. (A) Neuroactive ligand receptor interaction pathway. (B) Viral myocarditis pathway.
